Organism: Homo sapiens

Ligands in cell-cell communication lists:
1. BST2 (Bone marrow stromal antigen 2): listed by CellPhoneDB (via LIANA), CellPhoneDB v5, CellTalkDB, Cellinker (via LIANA), ConnectomeDB2025, ICELLNET v2, LIANA consensus, LRdb, NicheNet v2, OmniPath ligrecextra, connectomeDB2020; ligand-receptor; plasma membrane ligand; PMID 19564354, 20193018

Receptor: LILRA4
Protein name: Leukocyte immunoglobulin-like receptor subfamily A member 4